miltefosine
Homo sapiens, Comparative Toxicogenomics Database, MeSH C039128

Miltefosine results in decreased phosphorylation of protein:
- PRKCA (PMID 31265827)

Interactions in context:
- ABCB1 protein results in decreased susceptibility to miltefosine (PMID 11355955)
- miltefosine binds to and results in decreased activity of ABCB1 protein (PMID 11355955)

Effects on cell and tissue processes:
- miltefosine promotes the reaction [N,N-dimethylsphingosine results in increased apoptotic process], in A549 Cells (PMID 31265827)
- miltefosine promotes the reaction [N,N-dimethylsphingosine results in increased apoptotic process], in Human Umbilical Vein Endothelial Cells (PMID 31265827)
- miltefosine results in increased apoptotic process, in A549 Cells (PMID 31265827)
- N,N-dimethylsphingosine promotes the reaction [miltefosine results in increased apoptotic process], in A549 Cells (PMID 31265827)
- miltefosine promotes the reaction [N,N-dimethylsphingosine results in increased NADH dehydrogenase activity], in A549 Cells (PMID 31265827)
- miltefosine results in increased NADH dehydrogenase activity, in A549 Cells (PMID 31265827)
- N,N-dimethylsphingosine promotes the reaction [miltefosine results in increased NADH dehydrogenase activity], in A549 Cells (PMID 31265827)
- miltefosine inhibits the reaction [N,N-dimethylsphingosine results in decreased necrotic cell death], in Human Umbilical Vein Endothelial Cells (PMID 31265827)
- miltefosine results in increased necrotic cell death, in A549 Cells (PMID 31265827)
- [N,N-dimethylsphingosine co-treated with miltefosine] results in increased necrotic cell death, in A549 Cells (PMID 31265827)
- miltefosine results in increased positive regulation of apoptotic DNA fragmentation, in HL-60 Cells (PMID 9727944)
- miltefosine affects regulation of glycolytic process, in HL-60 Cells (PMID 9727944)
- [miltefosine affects regulation of glycolytic process] which results in increased abundance of fructose-1,6-diphosphate, in HL-60 Cells (PMID 9727944)
- miltefosine affects regulation of phospholipid metabolic process, in HL-60 Cells (PMID 9727944)
- [miltefosine affects regulation of phospholipid metabolic process] which results in increased abundance of Cytidine Diphosphate Choline, in HL-60 Cells (PMID 9727944)
